Possible Homo sapiens genes, matched automatically to the figure's text: CCL2, CCL4, CCL3, MPO

Caption: S100A8/PhosphoA9 induces a pro-inflammatory response. Neutrophils stimulated by various stimuli (PMA, MSU, Aspergillus fumigates, or Aspergillus nidulans) release NETs via a pathway involving NADPH oxidase, PAD4, NE, and MPO. During NET formation, the phosphorylated S100A8/A9 heterodimer is released into the extracellular space. S100A8/PhosphoA9 can then activate neutrophils in the surrounding area, causing them to release cytokines (TNF-α and IL-6) and chemokines (CCL2, CCL3, CCL4, and CXCL8). TLR4 signaling pathways are primarily responsible for this release, while additional receptors (such as RAGE) are involved in S100A8/PhosphoA9-mediated CCL2 secretion. As a result, S100A8/PhosphoA9 produced by neutrophils is implicated in amplifying the inflammatory process, and may be a defining feature of inflammatory disorders. Here, MPO stands for myeloperoxidase; MSU stands for monosodium urate monohydrate; NE stands for neutrophil elastase; PAD4 stands for peptidyl arginine deiminase; PMA stands for phorbol 12-myristoyl 13-acetate; NET stands for a neutrophil extracellular trap; NADPH oxidase stands for nicotinamide adenine dinucleotide []. Created with BioRender.com.
Paper: Multifunctional Role of S100 Protein Family in the Immune System: An Update. Parul Singh, et al. Cells. 2022 Aug;11(15):2274. PMC9332480, F4
Pathway figure: Multifunctional Role of S100 Protein Family in the Immune System: An Update
